TRH signalling
Organism: Mus musculus
Source: CellChatDB v2

Ligand -> receptor pairs (+ joins subunits):
1. Trh -> Trhr (secreted signaling; KEGG: mmu04080)
2. Trh -> Trhr2 (secreted signaling; KEGG: mmu04080)

Ligand-side genes: Trh (Pro-thyrotropin-releasing hormone)
Receptor genes: Trhr (Thyrotropin-releasing hormone receptor); Trhr2